Pathway: dUMP biosynthesis
Organism: Yersinia pestis bv. Antiqua (strain Angola)

Class: Pyrimidine metabolism

Sub-pathway: dUMP from dCTP (dUTP route)
Step 1 of 2: dCTP deaminase, gene dcd (YpAngola_A3194), UniProt A9R2M4, EC 3.5.4.13
  dCTP + H2O + H(+) = dUTP + NH4(+) [RHEA:22680]
  Evidence for the pathway: by sequence model
Step 2 of 2: Deoxyuridine 5'-triphosphate nucleotidohydrolase, gene dut (YpAngola_A0053), UniProt A9R672, EC 3.6.1.23
  dUTP + H2O = dUMP + diphosphate + H(+) [RHEA:10248]
  Cofactors: Mg(2+)
  Evidence for the pathway: by sequence model
